Pathway figure: Schematic illustrating the bidirectional protective ApoM–mitophagy axis in renal health, its cell‐type‐specific disruption by diabetic hyperglycemia, and mechanism‐based therapeutic strategies
Paper: Focusing on the Apolipoprotein M–Mitophagy Axis: A Mechanism for Renal Protection in Diabetic Nephropathy. Tianlei Chen, et al. J Diabetes Res. 2026;2026(NA). PMC13140417, F1
Possible Homo sapiens genes, matched automatically to the figure's text: APOM, PINK1, FUNDC1, PHB2, ULK1, ZIC3, SIRT1

Caption: Schematic illustrating the bidirectional protective ApoM–mitophagy axis in renal health, its cell‐type‐specific disruption by diabetic hyperglycemia, and mechanism‐based therapeutic strategies. Key distinctions between experimentally validated and hypothetical links, as well as cell‐specific regulatory patterns, are indicated. Left panel (protective circulation in healthy kidneys): ApoM forms a complex with S1P and binds to S1PR, activating ERK/AKT signaling. This enhances mitophagy through two pathways. (1) Multiply validated pathway (black solid lines): AKT promotes SIRT1, and SIRT1 deacetylates Parkin to activate the PINK1/Parkin pathway; in podocytes (marked with △), ApoM–S1P inhibits c‐Src, preserving FUNDC1 (unphosphorylated at Tyr18) to mediate mitophagy. (2) Hypothetical pathway (blue dashed lines, animal/in vitro validation only): ERK directly phosphorylates PINK1 at Ser228 to enhance its kinase activity, and ApoM upregulates the Zic3–Elavl2–Nnt axis to increase NAD+ levels (supporting SIRT1 activity). Efficient mitophagy maintains a healthy mitochondrial pool, producing sufficient ATP and sustaining lipid metabolism, both essential for ApoM synthesis and HDL assembly, forming a reinforcing protective cycle. Central panel (damage in diabetic nephropathy): high glucose induces two interconnected insults. (1) Excessive ROS cause oxidative modification of PINK1/Parkin, and upregulate TIPE1 (in proximal tubular epithelial cells, marked with □) to promote ubiquitin‐dependent degradation of PHB2. (2) High glucose activates Drp1‐mediated mitochondrial fission (suppressing Mfn1/2 fusion) and dysregulates nutrient‐sensing pathways (AMPK inhibition and PI3K‐AKT‐mTOR activation), jointly inhibiting ULK1 and mitophagy initiation. In podocytes (△), high glucose activates c‐Src to phosphorylate FUNDC1 at Tyr18 (blocking LC3 binding). These disruptions reduce ApoM expression and impair mitophagy, leading to damaged mitochondria accumulation, ATP depletion, and a vicious cycle of renal injury (e.g., podocyte loss and tubular fibrosis). Right panel (therapeutic strategy): interventions targeting the ApoM–mitophagy axis are categorized by mechanism. (1) ApoM enhancement (black solid lines for animal validation and blue dashed lines for in vitro only): recombinant ApoM protein/ApoM–S1P complexes restore S1PR signaling; Zic3 activators/PPARα agonists (e.g., fenofibrate) upregulate ApoM to reactivate the Zic3–Elavl2–Nnt axis. (2) Mitophagy activation (black solid lines for preclinical validation): AMPK agonists (e.g., metformin) activate ULK1/PINK1; PINK1/Parkin pathway activators (e.g., melatonin) promote mitophagic flux. (3) Dual–target strategies (blue dashed lines and preclinical exploration): ApoM–S1P nanoparticles target renal cells via SR‐BI receptors; novel S1P analogs co‐activate S1PR and AMPK to synergistically restore the axis. Thin red upward/downward arrows indicate upregulation/downregulation; black solid lines indicate multiply validated pathways (human clinical + animal + in vitro); blue dashed lines indicate hypothetical pathways (animal/in vitro validation only); △ indicates podocyte‐specific pathway; and □ indicates proximal tubular epithelial cell‐specific pathway. AMPK, AMP‐activated protein kinase; ApoM, apolipoprotein M; Drp1, dynamin‐related protein 1; FUNDC1, FUN14 domain containing 1; mTOR, mammalian target of rapamycin; PHB2, prohibitin 2; ROS, reactive oxygen species; S1P, sphingosine‐1‐phosphate; S1PR, S1P receptor; SIRT1, silent information regulator 1; TIPE1, tumor necrosis factor alpha‐induced protein 8‐like 1; ULK1, unc‐51 like autophagy activating kinase 1
